Arginine, ornithine, and polyamine synthesis pathway
Endosymbiosis in trypanosomatids: the genomic cooperation between bacterium and host in the synthesis of essential amino acids is heavily influenced by multiple horizontal gene transfers. João MP Alves, et al. BMC Evol Biol. 2013;13:190-190. PMC3846528, F7

Arginine, ornithine, and polyamine synthesis pathway. Enzymes surrounded by a thick gray box were shown to be horizontally transferred from Bacteria (see main text). Metabolites – I: glutamate; II: N-acetylglutamate; III: N-acetylglutamyl-phosphate; IV: N-acetyl-glutamate semialdehyde; V: N-acetylornithine; VI: ornithine; VII: carbamoyl-phosphate; VIII: citruline; IX: aspartate; X: arginino succinate; XI: arginine; XII: fumarate; XIII: urea; XIV: agmatine; XV: putrescine; XVI: S-adenosylmethionine; XVII: S-adenosylmethioninamine; XVIII: spermidine; XIX: spermine. Enzymes – 2.1.3.3: ornithine carbamoyltransferase; 6.3.4.5: argininosuccinate synthase; 4.3.2.1: argininosuccinate lyase; 3.5.3.1: arginase; 4.1.1.17: ornithine decarboxylase; 3.5.1.14: aminoacylase; 3.5.1.16: acetylornithine deacetylase; 2.3.1.35: glutamate N-acetyltransferase; 2.6.1.11: acetylornithine aminotransferase; 1.2.1.38: N-acetyl-gamma-glutamyl-phosphate reductase; 2.7.2.8: acetylglutamate kinase; 2.3.1.1: amino-acid N-acetyltransferase; 3.5.3.11: agmatinase; 4.1.1.19: arginine decarboxylase; 4.1.1.50: adenosylmethionine decarboxylase; 2.5.1.16: spermidine synthase. Abbreviations as for Figure .
